Pathway figure: Exploring the effects and mechanisms of Chinese yam in treating osteoporosis using network pharmacology analysis and biological validation
Paper: Exploring the effects and mechanisms of Chinese yam in treating osteoporosis using network pharmacology analysis and biological validation. Zhirong Huang, et al. Sci Rep. 2026;16(NA). PMC13172009, F5
Candidate Homo sapiens genes, from OCR of the figure and alias matching: MMP1, ACKR3, G6PD, TNNC1, NOS3, AR, PTGS2, MAP3K14, ESR2, GSR, ACE, PIK3CA, ALPL, ALB, NR3C1, CYP2C19, PTK2B, CDK1, KIT, AGPAT2, MAPK8, MPG, TH, TYMS, KISS1R, SOAT1, SIRT1, IL6, FASN, CASP1, CTNNB1, CD38, GUSB, BCHE, RXRA, SRC, TERT, EGFR, RARA, JAK1, P2RX7, ADRB2, PYGL, TNKS, FTO, PDE4D, JAK2, PTGER1, GPR35, FABP3, PTGS1, INSR, KDM1A, ABCC9, PGR, VCP, TGM2, PTGER2, KCNA3, PNP, BCL2L1, TRPV1, AKT1, F2, VEGFA, SRD5A2, VDR, DRD2, BRAF, PIK3CB, CETP, RORA, SHH, CFD, F10, MAP2K1, NR1H2, SHBG, ABL1, SIRT3, ADORA3, SCN4A, ALOX12, ADA, CRHR1, POLB, CYP19A1, TNF, PRKCD, RET, CYP2D6, MMP13, RARG, FGFR1, CFTR, NOX4, TTR, ROCK1, CSF1R, ACHE, CTSB, NFKB1, RELA, CNR2, DPP4, PTGES, ABCB1, CXCR2, PARP1, FABP4, APP, NAMPT, CHUK, MTOR, PPARG, PRKCB, ESR1, CALM1, NTRK1, TTK

Caption: Drug‒component–target–pathway–disease network diagram of Chinese yam in the treatment of osteoporosis
